Regulatory mechanism of bone injuries induced by fluoride
Apoptosis and Inflammation Involved with Fluoride-Induced Bone Injuries. Miao Wang, et al. Nutrients. 2024 Aug;16(15). PMC11313706, F6

The regulatory mechanism of bone injuries induced by fluoride. The Bcl2, Col1a1, and Fgfr1 genes were involved in the apoptosis of osteoblasts via the PI3K-Akt signaling pathway, inhibiting bone formation. The Mmp13 and Mmp9 genes caused the inflammation of osteoclasts by activating the IL-17 signaling pathway, promoting bone resorption. The Bmp2 and Bmp7 genes caused the inflammation of chondrocytes by activating the TGF-beta signaling pathway, resulting in bone necrosis

Text mining of the figure suggests these Homo sapiens genes: BCL2, COL1A1, FGFR1, MMP13, MMP9, BMP2, BMP7
